Organism: Synechococcus sp. JA-3-3Ab
Source: RegPrecise 3
Regulator type: Transcription factor
Regulation mode: repressor
Size: 3 genes in 2 operons
Method: comparative genomics reconstruction; positions are relative to the first gene's start codon

Regulated operons:
- groEL2. Site: TTAGCACTC-(9)-GAGTGCTAA at -131 (score 10.2). Genes: groEL2 (CYA_0332): Heat shock protein 60 family chaperone GroEL.
- groES-groEL. Site: CTAGCACTC-(9)-GAGTGCTAA at -108 (score 9.7). Genes: groES (CYA_1406): Heat shock protein 60 family co-chaperone GroES; groEL (CYA_1407): Heat shock protein 60 family chaperone GroEL.

Regulon: HrcA regulon
Biological process: Heat shock response
Effector: Heat shock
Regulator family: HrcA
Regulator locus tag: CYA_2590
Regulog: HrcA - Cyanobacteria
